A KEGG ortholog group

[Pathways]
* Cell adhesion molecules (map04514)
* IgSF CAM signaling (map04517)

[Diseases]
* Asperger syndrome (H01882)
* Autism (H02111)

[Functional classification]
* KEGG Orthology (KO) > Brite Hierarchies > Protein families: genetic information processing > Membrane trafficking
* Membrane trafficking > Exocytosis > Calcium ion-dependent exocytosis > Others

This ortholog is neuroligin.
KEGG ortholog K07378
Symbol: NLGN

[Genes in model organisms]
* Homo sapiens (human): NLGN4Y, NLGN1, NLGN3, NLGN4X, NLGN2
* Mus musculus (house mouse): Nlgn1, Nlgn2, Nlgn3
* Drosophila melanogaster (fruit fly): Nlg3
* Caenorhabditis elegans (nematode): nlg-1
* Rattus norvegicus (rat): Nlgn1, Nlgn2, Nlgn3
* Danio rerio (zebrafish): nlgn2b, nlgn1, nlgn4xb, nlgn2a, nlgn4xa, nlgn3a, nlgn3b

[References]
* Jamain S et al. Mutations of the X-linked genes encoding neuroligins NLGN3 and NLGN4 are associated with autism. Nat Genet 34:27-9 (2003) doi:10.1038/ng1136
